Organism: Homo sapiens
Source: CORUM
Cell line: HEK293 cells
Purification: bioluminescence resonance energy transfer; coimmunoprecipitation
Reference: PMID 22301784

Subunits (2):
- AVPR1B (arginine vasopressin receptor 1B): Vasopressin V1b receptor
- CRHR1 (corticotropin releasing hormone receptor 1): Corticotropin-releasing factor receptor 1

Complex: AVPR1B-CRHR1 complex
Functions: G protein-coupled receptor signaling pathway; response to corticotropin-releasing hormone; catecholamine secretion
